Reaction: NADH + eicosatrienoyl-2-enoyl [acp] = EICOSATRIENOYL-ACP + NAD(+)
Not balanced or not checked.
Compounds:
- NADH (MNXM10; chebi:57945), C21H27N7O14P2, charge -2, SMILES NC(=O)C1=CN([C@@H]2O[C@H](COP(=O)([O-])OP(=O)([O-])OC[C@H]3O[C@@H](N4C=NC5=C4N=CN=C5N)[C@H](O)[C@@H]3O)[C@@H](O)[C@H]2O)C=CC1
- eicosatrienoyl-2-enoyl [acp] (MNXM511713; seedM:cpd28509)
- EICOSATRIENOYL-ACP (MNXM511714; seedM:cpd26995)
- NAD(+) (MNXM8; chebi:57540), C21H26N7O14P2, charge -1, SMILES NC(=O)C1=CC=C[N+]([C@@H]2O[C@H](COP(=O)([O-])OP(=O)([O-])OC[C@H]3O[C@@H](N4C=NC5=C4N=CN=C5N)[C@H](O)[C@@H]3O)[C@@H](O)[C@H]2O)=C1

The same reaction in each source database:
- ModelSEED: NADH + H+ + eicosatrienoyl-2-enoyl [acp] = NAD + EICOSATRIENOYL-ACP

Names: RXN-12997.c
EC numbers: 1.3.1.-
Source identifiers: ModelSEED rxn23300
MetaNetX MNXR176549
